iCstr1054FB23 (BioModels MODEL2304270001): genome-scale metabolic model of Corynebacterium striatum
Publication: PMID 37936955
Description: This model was further processed with the JSBML-based ModelPolisher application.

The model has 2005 reactions, 1383 metabolites and 767 genes. Metabolites by compartment: default 1383.

Subsystems (reactions, genes):
- Reactions with no subsystem: 1228, 418
- Metabolic pathways: 507, 414
- Exchange and demand reactions: 239, 0
- Biosynthesis of secondary metabolites: 202, 216
- Microbial metabolism in diverse environments: 125, 131
- Biosynthesis of amino acids: 94, 105
- Biosynthesis of cofactors: 88, 84
- Nucleotide metabolism: 70, 52
- Carbon metabolism: 59, 80
- Purine metabolism: 53, 49
- Pyrimidine metabolism: 43, 37
- Cysteine and methionine metabolism: 29, 22
- 2-Oxocarboxylic acid metabolism: 28, 27
- Fatty acid metabolism: 26, 16
- Glycine, serine and threonine metabolism: 26, 33
- Pyruvate metabolism: 25, 31
- Arginine and proline metabolism: 24, 10
- Fatty acid degradation: 24, 12
- Glyoxylate and dicarboxylate metabolism: 22, 27
- Carbon fixation pathways in prokaryotes: 20, 29
- Alanine, aspartate and glutamate metabolism: 19, 25
- Phenylalanine, tyrosine and tryptophan biosynthesis: 19, 22
- Fatty acid elongation: 19, 8
- Arginine biosynthesis: 18, 19
- Pantothenate and CoA biosynthesis: 18, 15
- Amino sugar and nucleotide sugar metabolism: 16, 15
- Methane metabolism: 16, 28
- One carbon pool by folate: 16, 13
- Porphyrin metabolism: 16, 16
- Propanoate metabolism: 15, 16
- Nicotinate and nicotinamide metabolism: 15, 15
- Butanoate metabolism: 14, 22
- Valine, leucine and isoleucine biosynthesis: 14, 12
- Biosynthesis of nucleotide sugars: 13, 14
- Glycolysis / Gluconeogenesis: 13, 18
- Terpenoid backbone biosynthesis: 12, 11
- Riboflavin metabolism: 12, 10
- Histidine metabolism: 12, 14
- Valine, leucine and isoleucine degradation: 11, 15
- Folate biosynthesis: 11, 13
- Degradation of aromatic compounds: 10, 2
- Starch and sucrose metabolism: 10, 8
- Glycerolipid metabolism: 10, 16
- Fructose and mannose metabolism: 10, 7
- Phenylalanine metabolism: 9, 8
- Benzoate degradation: 9, 6
- Lysine degradation: 9, 13
- Lysine biosynthesis: 9, 13
- Sulfur metabolism: 9, 12
- Carbon fixation in photosynthetic organisms: 9, 12
- Pentose phosphate pathway: 9, 9
- Glutathione metabolism: 8, 12
- Tyrosine metabolism: 8, 11
- Galactose metabolism: 8, 6
- Tryptophan metabolism: 7, 13
- D-Amino acid metabolism: 7, 9
- Peptidoglycan biosynthesis: 7, 8
- Citrate cycle (TCA cycle): 7, 9
- Vitamin B6 metabolism: 7, 4
- beta-Alanine metabolism: 6, 8
- O-Antigen nucleotide sugar biosynthesis: 6, 7
- Ubiquinone and other terpenoid-quinone biosynthesis: 6, 7
- Carbapenem biosynthesis: 5, 4
- Pentose and glucuronate interconversions: 5, 2
- Biotin metabolism: 4, 3
- Ascorbate and aldarate metabolism: 4, 0
- Thiamine metabolism: 4, 5
- Nitrogen metabolism: 4, 4
- Streptomycin biosynthesis: 4, 7
- Inositol phosphate metabolism: 4, 4
- Fatty acid biosynthesis: 3, 5
- Cyanoamino acid metabolism: 3, 2
- Aminobenzoate degradation: 3, 3
- Glucosinolate biosynthesis: 3, 1
- Taurine and hypotaurine metabolism: 2, 3
- C5-Branched dibasic acid metabolism: 2, 4
- Atrazine degradation: 2, 1
- Monobactam biosynthesis: 2, 3
- Biosynthesis of unsaturated fatty acids: 2, 2
- Glycerophospholipid metabolism: 2, 2
- Tropane, piperidine and pyridine alkaloid biosynthesis: 2, 4
- Biosynthesis of various plant secondary metabolites: 2, 3
- Novobiocin biosynthesis: 2, 4
- Aflatoxin biosynthesis: 1, 2
- Chloroalkane and chloroalkene degradation: 1, 2
- Styrene degradation: 1, 1
- Phenazine biosynthesis: 1, 3
- Biosynthesis of type II polyketide products: 1, 2
- Aminoacyl-tRNA biosynthesis: 1, 2
- Neomycin, kanamycin and gentamicin biosynthesis: 1, 2
- Dioxin degradation: 1, 0
- Xylene degradation: 1, 0
- Biosynthesis of siderophore group nonribosomal peptides: 1, 1
- Polycyclic aromatic hydrocarbon degradation: 1, 0
- Biosynthesis of various antibiotics: 1, 1
- Benzoxazinoid biosynthesis: 1, 2
- Isoquinoline alkaloid biosynthesis: 1, 3

Biomass reaction Growth: 0.000223 10-Formyltetrahydrofolate + 0.513689 L-Alanine + 0.000223 S-Adenosyl-L-methionine + 0.295792 L-Arginine + 0.241055 L-Asparagine + 0.241055 L-Aspartate + 54.1248 ATP + 0.005205 Calcium + 0.005205 Chloride + 0.000576 Coenzyme A + 0.0001 Co2+ + 0.133508 CTP + 0.000709 Copper + 0.09158 L-Cysteine + 0.026166 DATP + 0.027017 DCTP + 0.027017 DGTP + 0.026166 DTTP + 0.000223 Flavin adenine dinucleotide oxidized + 0.006715 Fe2+ + 0.007808 Iron (Fe3+) + 0.26316 L-Glutamine + 0.26316 L-Glutamate + 0.612638 Glycine + 0.215096 GTP + 48.6015 H2O + 0.094738 L-Histidine + 0.290529 L-Isoleucine + 0.195193 Potassium + 0.450531 L-Leucine + 0.343161 L-Lysine + 0.153686 L-Methionine + 0.008675 Magnesium + 0.000223 5,10-Methylenetetrahydrofolate + 0.000691 Manganese + 0.0001 Menaquinol 8 + 0.001831 Nicotinamide adenine dinucleotide + 0.000447 Nicotinamide adenine dinucleotide phosphate + 0.185265 L-Phenylalanine + 0.221055 L-Proline + 0.000223 Pyridoxal 5'-phosphate + 0.000223 Riboflavin + 0.215792 L-Serine + 0.004338 Sulfate + 0.000223 5,6,7,8-Tetrahydrofolate + 0.000223 Thiamine diphosphate + 0.253687 L-Threonine + 0.056843 L-Tryptophan + 0.137896 L-Tyrosine + 0.1 Undecaprenyl-diphospho-N-acetylmuramoyl-(N-acetylglucosamine)-L-ala-D-glu-meso-2,6-diaminopimeloyl-D-ala-D-ala + 0.144104 UTP + 0.423162 L-Valine + 0.000341 Zinc => 53.95 ADP + 53.95 H+ + 53.9457 Phosphate + 0.773903 Diphosphate